Organism: Saccharomyces cerevisiae S288C
Source: Saccharomyces Genome Database (part 3 of 4)

- HXT9 (YJL219W), hexose transporter HXT9: chromatin immunoprecipitation-chip, cellular response to heat
- MPP10 (YJR002W), rRNA-processing protein MPP10: chromatin immunoprecipitation-chip, cellular response to heat
- APL1 (YJR005W), Apl1p: chromatin immunoprecipitation-chip, cellular response to heat
- SPC1 (YJR010C-A), signal peptidase complex subunit SPC1: chromatin immunoprecipitation-chip, cellular response to heat
- CAL4 (YJR011C), Cal4p: chromatin immunoprecipitation-chip
- GPI14 (YJR013W), glycosylphosphatidylinositol-alpha 1,4 mannosyltransferase I: chromatin immunoprecipitation-chip
- VPS55 (YJR044C), Vps55p: chromatin immunoprecipitation-chip, cellular response to heat
- RAD7 (YJR052W), UV-damaged DNA-binding protein RAD7: chromatin immunoprecipitation-chip, cellular response to heat
- CCT5 (YJR064W), chaperonin-containing T-complex subunit CCT5: chromatin immunoprecipitation-chip, cellular response to heat
- YAE1 (YJR067C), Yae1p: chromatin immunoprecipitation-chip, cellular response to heat
- NPA3 (YJR072C), GTPase NPA3: chromatin immunoprecipitation-chip, cellular response to heat
- MOG1 (YJR074W), Ran GTPase-binding protein MOG1: chromatin immunoprecipitation-chip, cellular response to heat
- MIR1 (YJR077C), Mir1p: chromatin immunoprecipitation-chip, cellular response to heat
- YJR079W, uncharacterized protein: chromatin immunoprecipitation-chip, cellular response to heat
- AIM24 (YJR080C), Aim24p: chromatin immunoprecipitation-chip, cellular response to heat
- EAF6 (YJR082C), Eaf6p: chromatin immunoprecipitation-chip, cellular response to heat
- STE18 (YJR086W), Ste18p: chromatin immunoprecipitation-chip, cellular response to heat
- GRR1 (YJR090C), SCF ubiquitin ligase complex subunit GRR1: chromatin immunoprecipitation-chip, cellular response to heat
- RPL43B (YJR094W-A), 60S ribosomal protein eL43 RPL43B: chromatin immunoprecipitation-chip, cellular response to heat
- YJR096W, aldo-keto reductase superfamily protein: chromatin immunoprecipitation-chip, cellular response to heat
- YMR1 (YJR110W), phosphatidylinositol-3-phosphatase YMR1: chromatin immunoprecipitation-chip, cellular response to heat
- MNS1 (YJR131W), mannosyl-oligosaccharide 1,2-alpha-mannosidase: chromatin immunoprecipitation-chip, cellular response to heat
- MET5 (YJR137C), sulfite reductase (NADPH) subunit beta: chromatin immunoprecipitation-chip, cellular response to heat
- HIR3 (YJR140C), Hir3p: chromatin immunoprecipitation-chip, cellular response to heat
- RPS4A (YJR145C), 40S ribosomal protein eS4 RPS4A: chromatin immunoprecipitation-chip
- HMS2 (YJR147W), Hms2p: chromatin immunoprecipitation-chip
- YJR149W, putative nitronate monooxygenase: chromatin immunoprecipitation-chip, cellular response to heat
- DAN1 (YJR150C), Dan1p: chromatin immunoprecipitation-chip, cellular response to heat
- DAL5 (YJR152W), allantoate permease: chromatin immunoprecipitation-chip, cellular response to heat
- HXT16 (YJR158W), hexose transporter HXT16: chromatin immunoprecipitation-chip, cellular response to heat
- ARC19 (YKL013C), Arc19p: chromatin immunoprecipitation-chip, cellular response to heat
- MCO12 (YKL018C-A), Mfi2p: chromatin immunoprecipitation-chip, cellular response to heat
- SKA1 (YKL023W), Ska1p: chromatin immunoprecipitation-chip, cellular response to heat
- UGP1 (YKL035W), UTP glucose-1-phosphate uridylyltransferase: chromatin immunoprecipitation-chip, cellular response to heat
- VPS24 (YKL041W), ESCRT-III subunit protein VPS24: chromatin immunoprecipitation-chip, cellular response to heat
- SPC42 (YKL042W), Spc42p: chromatin immunoprecipitation-chip, cellular response to heat
- PHD1 (YKL043W), Phd1p: chromatin immunoprecipitation-chip
- LPX2 (YKL050C), Lpx2p: chromatin immunoprecipitation-chip, cellular response to heat
- MDM35 (YKL053C-A), Mdm35p: chromatin immunoprecipitation-chip, cellular response to heat
- MPE1 (YKL059C), cleavage polyadenylation factor subunit MPE1: chromatin immunoprecipitation-chip, cellular response to heat
- YET1 (YKL065C), Yet1p: chromatin immunoprecipitation-chip, cellular response to heat
- OSI1 (YKL071W), Osi1p: chromatin immunoprecipitation-chip, cellular response to heat
- RRP14 (YKL082C), ribosome biosynthesis protein RRP14: chromatin immunoprecipitation-chip, cellular response to heat
- CYT2 (YKL087C), cytochrome c1 heme lyase CYT2: chromatin immunoprecipitation-chip, cellular response to heat
- YJU2 (YKL095W), mRNA splicing protein YJU2: chromatin immunoprecipitation-chip, cellular response to heat
- HSL1 (YKL101W), protein kinase HSL1: chromatin immunoprecipitation-chip, cellular response to heat
- HAP4 (YKL109W), transcription factor HAP4: chromatin immunoprecipitation-chip
- KTI12 (YKL110C), Kti12p: chromatin immunoprecipitation-chip
- SRP21 (YKL122C), signal recognition particle subunit SRP21: chromatin immunoprecipitation-chip, cellular response to heat
- PGM1 (YKL127W), phosphoglucomutase PGM1: chromatin immunoprecipitation-chip, cellular response to heat
- SDH3 (YKL141W), succinate dehydrogenase cytochrome b subunit SDH3: chromatin immunoprecipitation-chip, cellular response to heat
- MCR1 (YKL150W), cytochrome-b5 reductase: chromatin immunoprecipitation-chip, cellular response to heat
- NNR2 (YKL151C), NADHX dehydratase: chromatin immunoprecipitation-chip, cellular response to heat
- RSM22 (YKL155C), tRNA methyltransferase RSM22: chromatin immunoprecipitation-chip, cellular response to heat
- RPS27A (YKL156W), 40S ribosomal protein eS27 RPS27A: chromatin immunoprecipitation-chip, cellular response to heat
- KDX1 (YKL161C), putative protein kinase KDX1: chromatin immunoprecipitation-chip, cellular response to heat
- SNU114 (YKL173W), U5 snRNP GTPase SNU114: chromatin immunoprecipitation-chip, cellular response to heat
- RPL17A (YKL180W), 60S ribosomal protein uL22 RPL17A: chromatin immunoprecipitation-chip, cellular response to heat
- PRS1 (YKL181W), ribose phosphate diphosphokinase subunit PRS1: chromatin immunoprecipitation-chip, cellular response to heat
- ACP1 (YKL192C), acyl carrier protein: chromatin immunoprecipitation-chip, cellular response to heat
- YKT6 (YKL196C), palmitoyltransferase YKT6: chromatin immunoprecipitation-chip, cellular response to heat
- TOR2 (YKL203C), phosphatidylinositol kinase-related protein kinase TOR2: chromatin immunoprecipitation-chip, cellular response to heat
- LOS1 (YKL205W), Ran GTPase-binding protein LOS1: chromatin immunoprecipitation-chip, cellular response to heat
- EMC3 (YKL207W), ER membrane complex subunit EMC3: chromatin immunoprecipitation-chip, cellular response to heat
- URA1 (YKL216W), dihydroorotate dehydrogenase: chromatin immunoprecipitation-chip, cellular response to heat
- PAU16 (YKL224C), seripauperin PAU16: chromatin immunoprecipitation-chip, cellular response to heat
- MRPL13 (YKR006C), mitochondrial 54S ribosomal protein mL50 MRPL13: chromatin immunoprecipitation-chip, cellular response to heat
- MEH1 (YKR007W), Meh1p: chromatin immunoprecipitation-chip, cellular response to heat
- FPT1 (YKR011C), chromatin-associated RNAPIII regulator FPT1: chromatin immunoprecipitation-chip, cellular response to heat
- PRY2 (YKR013W), sterol-binding protein: chromatin immunoprecipitation-chip, cellular response to heat
- ALY1 (YKR021W), Aly1p: chromatin immunoprecipitation-chip, cellular response to heat
- DBP7 (YKR024C), putative ATP-dependent RNA helicase: chromatin immunoprecipitation-chip, cellular response to heat
- SPO14 (YKR031C), phospholipase D: chromatin immunoprecipitation-chip, cellular response to heat
- DAL80 (YKR034W), Dal80p: chromatin immunoprecipitation-chip, cellular response to heat
- DID2 (YKR035W-A), Did2p: chromatin immunoprecipitation-chip, cellular response to heat
- PLN1 (YKR046C), Pln1p: chromatin immunoprecipitation-chip, cellular response to heat
- YSR3 (YKR053C), sphinganine kinase YSR3: chromatin immunoprecipitation-chip, cellular response to heat
- DYN1 (YKR054C), dynein heavy chain: chromatin immunoprecipitation-chip, cellular response to heat
- RHO4 (YKR055W), Rho family GTPase RHO4: chromatin immunoprecipitation-chip, cellular response to heat
- LAS1 (YKR063C), rRNA-processing protein LAS1: chromatin immunoprecipitation-chip, cellular response to heat
- BET3 (YKR068C), TRAPP complex core subunit BET3: chromatin immunoprecipitation-chip, cellular response to heat
- ECM4 (YKR076W), S-glutathionyl-(chloro)hydroquinone reductase: chromatin immunoprecipitation-chip, cellular response to heat
- SRP40 (YKR092C), Srp40p: chromatin immunoprecipitation-chip, cellular response to heat
- MLP1 (YKR095W), Mlp1p: chromatin immunoprecipitation-chip, cellular response to heat
- UBP11 (YKR098C), ubiquitin-specific protease UBP11: chromatin immunoprecipitation-chip, cellular response to heat
- SKG1 (YKR100C), Skg1p: chromatin immunoprecipitation-chip, cellular response to heat
- SIR1 (YKR101W), Sir1p: chromatin immunoprecipitation-chip, cellular response to heat
- YKR104W, uncharacterized protein: chromatin immunoprecipitation-chip, cellular response to heat
- GEX2 (YKR106W), glutathione exchanger: chromatin immunoprecipitation-chip, cellular response to heat
- KNS1 (YLL019C), serine/threonine protein kinase KNS1: chromatin immunoprecipitation-chip, cellular response to heat
- SPA2 (YLL021W), Spa2p: chromatin immunoprecipitation-chip, cellular response to heat
- HIF1 (YLL022C), Hif1p: chromatin immunoprecipitation-chip, cellular response to heat
- GPI13 (YLL031C), mannose-ethanolamine phosphotransferase GPI13: chromatin immunoprecipitation-chip, cellular response to heat
- UBI4 (YLL039C), ubiquitin: chromatin immunoprecipitation-chip, cellular response to heat
- SDH2 (YLL041C), succinate dehydrogenase iron-sulfur protein subunit SDH2: chromatin immunoprecipitation-chip, cellular response to heat
- LDB18 (YLL049W), Ldb18p: chromatin immunoprecipitation-chip, cellular response to heat
- JLP1 (YLL057C), sulfonate dioxygenase: chromatin immunoprecipitation-chip, cellular response to heat
- MHT1 (YLL062C), S-adenosylmethionine-homocysteine S-methyltransferase MHT1: chromatin immunoprecipitation-chip, cellular response to heat
- SSL1 (YLR005W), TFIIH/NER complex subunit SSL1: chromatin immunoprecipitation-chip, cellular response to heat
- PPR1 (YLR014C), Ppr1p: chromatin immunoprecipitation-chip, cellular response to heat
- IZH3 (YLR023C), Izh3p: chromatin immunoprecipitation-chip, cellular response to heat
- SNF7 (YLR025W), ESCRT-III subunit protein SNF7: chromatin immunoprecipitation-chip, cellular response to heat
- AAT2 (YLR027C), aspartate transaminase AAT2: chromatin immunoprecipitation-chip, cellular response to heat
- SMF3 (YLR034C), putative divalent metal ion transporter SMF3: chromatin immunoprecipitation-chip, cellular response to heat
- NFG1 (YLR042C), Nfg1p: chromatin immunoprecipitation-chip, cellular response to heat
- TRX1 (YLR043C), thioredoxin TRX1: chromatin immunoprecipitation-chip, cellular response to heat
- YLR046C, uncharacterized protein: chromatin immunoprecipitation-chip, cellular response to heat
- RPS0B (YLR048W), 40S ribosomal protein uS2 RPS0B: chromatin immunoprecipitation-chip, cellular response to heat
- EMA19 (YLR050C), Ema19p: chromatin immunoprecipitation-chip, cellular response to heat
- SHM2 (YLR058C), glycine hydroxymethyltransferase SHM2: chromatin immunoprecipitation-chip, cellular response to heat
- SPC3 (YLR066W), signal peptidase complex subunit SPC3: chromatin immunoprecipitation-chip, cellular response to heat
- RPL10 (YLR075W), 60S ribosomal protein uL16 RPL10: chromatin immunoprecipitation-chip, cellular response to heat
- BOS1 (YLR078C), Bos1p: chromatin immunoprecipitation-chip, cellular response to heat
- SIC1 (YLR079W), cyclin-dependent protein serine/threonine kinase inhibiting protein SIC1: chromatin immunoprecipitation-chip, cellular response to heat
- CSF1 (YLR087C), Csf1p: chromatin immunoprecipitation-chip, cellular response to heat
- GAA1 (YLR088W), GPI-anchor transamidase subunit GAA1: chromatin immunoprecipitation-chip, cellular response to heat
- NYV1 (YLR093C), Nyv1p: chromatin immunoprecipitation-chip, cellular response to heat
- IOC2 (YLR095C), Ioc2p: chromatin immunoprecipitation-chip, cellular response to heat
- KIN2 (YLR096W), serine/threonine protein kinase KIN2: chromatin immunoprecipitation-chip, cellular response to heat
- SEN2 (YLR105C), tRNA splicing endonuclease subunit SEN2: chromatin immunoprecipitation-chip, cellular response to heat
- AHP1 (YLR109W), thioredoxin peroxidase AHP1: chromatin immunoprecipitation-chip, cellular response to heat
- CLF1 (YLR117C), Clf1p: chromatin immunoprecipitation-chip, cellular response to heat
- YPS3 (YLR121C), aspartyl protease: chromatin immunoprecipitation-chip, cellular response to heat
- APC2 (YLR127C), anaphase promoting complex subunit 2: chromatin immunoprecipitation-chip, cellular response to heat
- RKM5 (YLR137W), S-adenosylmethionine-dependent methyltransferase: chromatin immunoprecipitation-chip, cellular response to heat
- NHA1 (YLR138W), Nha1p: chromatin immunoprecipitation-chip, cellular response to heat
- RMP1 (YLR145W), Rmp1p: chromatin immunoprecipitation-chip, cellular response to heat
- PEP3 (YLR148W), tethering complex subunit PEP3: chromatin immunoprecipitation-chip, cellular response to heat
- YLR152C, uncharacterized protein: chromatin immunoprecipitation-chip, cellular response to heat
- YLR154C-H, uncharacterized protein: chromatin immunoprecipitation-chip, cellular response to heat
- ASP3-1 (YLR155C), asparaginase ASP3-1: chromatin immunoprecipitation-chip, cellular response to heat
- ASP3-2 (YLR157C), asparaginase ASP3-2: chromatin immunoprecipitation-chip, cellular response to heat
- ASP3-3 (YLR158C), asparaginase ASP3-3: chromatin immunoprecipitation-chip, cellular response to heat
- SHH4 (YLR164W), protein SHH4: chromatin immunoprecipitation-chip, cellular response to heat
- APS1 (YLR170C), Aps1p: chromatin immunoprecipitation-chip, cellular response to heat
- YLR177W, uncharacterized protein: chromatin immunoprecipitation-chip, cellular response to heat
- YLR179C, uncharacterized protein: chromatin immunoprecipitation-chip, cellular response to heat
- TOS4 (YLR183C), Tos4p: chromatin immunoprecipitation-chip, cellular response to heat
- ATG26 (YLR189C), sterol 3-beta-glucosyltransferase: chromatin immunoprecipitation-chip, cellular response to heat
- UPS1 (YLR193C), Ups1p: chromatin immunoprecipitation-chip, cellular response to heat
- NMT1 (YLR195C), glycylpeptide N-tetradecanoyltransferase NMT1: chromatin immunoprecipitation-chip, cellular response to heat
- COQ9 (YLR201C), ubiquinone biosynthesis protein COQ9: chromatin immunoprecipitation-chip, cellular response to heat
- ENT2 (YLR206W), epsin: chromatin immunoprecipitation-chip, cellular response to heat
- CLB4 (YLR210W), B-type cyclin CLB4: chromatin immunoprecipitation-chip, cellular response to heat
- YLR225C, uncharacterized protein: chromatin immunoprecipitation-chip, cellular response to heat
- ADY4 (YLR227C), Ady4p: chromatin immunoprecipitation-chip, cellular response to heat
- EST1 (YLR233C), Est1p: chromatin immunoprecipitation-chip, cellular response to heat
- TOP3 (YLR234W), DNA topoisomerase 3: chromatin immunoprecipitation-chip, cellular response to heat
- CSC1 (YLR241W), Csc1p: chromatin immunoprecipitation-chip, cellular response to heat
- MAP1 (YLR244C), methionine aminopeptidase MAP1: chromatin immunoprecipitation-chip, cellular response to heat
- YEF3 (YLR249W), translation elongation factor EF-3: chromatin immunoprecipitation-chip, cellular response to heat
- MCP2 (YLR253W), Cqd2p: chromatin immunoprecipitation-chip, cellular response to heat
- HAP1 (YLR256W), Hap1p: chromatin immunoprecipitation-chip, cellular response to heat
- LCB5 (YLR260W), sphinganine kinase LCB5: chromatin immunoprecipitation-chip, cellular response to heat
- YLR285C-A, uncharacterized protein: chromatin immunoprecipitation-chip, cellular response to heat
- GUF1 (YLR289W), GTPase GUF1: chromatin immunoprecipitation-chip, cellular response to heat
- GCD7 (YLR291C), translation initiation factor eIF2B subunit beta: chromatin immunoprecipitation-chip, cellular response to heat
- YHC1 (YLR298C), Yhc1p: chromatin immunoprecipitation-chip, cellular response to heat
- ECM38 (YLR299W), gamma-glutamyltransferase: chromatin immunoprecipitation-chip, cellular response to heat
- CDA2 (YLR308W), chitin deacetylase CDA2: chromatin immunoprecipitation-chip, cellular response to heat
- CDC3 (YLR314C), septin CDC3: chromatin immunoprecipitation-chip, cellular response to heat
- NKP2 (YLR315W), Nkp2p: chromatin immunoprecipitation-chip, cellular response to heat
- PEX30 (YLR324W), peroxisome biogenesis protein: chromatin immunoprecipitation-chip, cellular response to heat
- RPL38 (YLR325C), 60S ribosomal protein eL38 RPL38: chromatin immunoprecipitation-chip, cellular response to heat
- FKS1 (YLR342W), 1,3-beta-D-glucan synthase: chromatin immunoprecipitation-chip, cellular response to heat
- YLR342W-A, uncharacterized protein: chromatin immunoprecipitation-chip, cellular response to heat
- KAP95 (YLR347C), karyopherin beta: chromatin immunoprecipitation-chip, cellular response to heat
- ORM2 (YLR350W), sphingolipid homeostasis protein ORM2: chromatin immunoprecipitation-chip, cellular response to heat
- LUG1 (YLR352W), Lug1p: chromatin immunoprecipitation-chip, cellular response to heat
- MDM30 (YLR368W), SCF ubiquitin ligase complex subunit MDM30: chromatin immunoprecipitation-chip, cellular response to heat
- ARC18 (YLR370C), Arc18p: chromatin immunoprecipitation-chip, cellular response to heat
- ELO3 (YLR372W), fatty acid elongase ELO3: chromatin immunoprecipitation-chip, cellular response to heat
- CSR1 (YLR380W), Csr1p: chromatin immunoprecipitation-chip, cellular response to heat
- CTF3 (YLR381W), Ctf3p: chromatin immunoprecipitation-chip, cellular response to heat
- SWC7 (YLR385C), Swc7p: chromatin immunoprecipitation-chip, cellular response to heat
- VAC14 (YLR386W), Vac14p: chromatin immunoprecipitation-chip, cellular response to heat
- CST9 (YLR394W), SUMO ligase CST9: chromatin immunoprecipitation-chip, cellular response to heat
- YLR406C-A, uncharacterized protein: chromatin immunoprecipitation-chip, cellular response to heat
- BLS1 (YLR408C), Bls1p: chromatin immunoprecipitation-chip, cellular response to heat
- UTP21 (YLR409C), rRNA-processing protein UTP21: chromatin immunoprecipitation-chip, cellular response to heat
- INA1 (YLR413W), Ina1p: chromatin immunoprecipitation-chip, cellular response to heat
- PUN1 (YLR414C), Pun1p: chromatin immunoprecipitation-chip, cellular response to heat
- CDC73 (YLR418C), Cdc73p: chromatin immunoprecipitation-chip, cellular response to heat
- NGK1 (YLR446W), hexokinase: chromatin immunoprecipitation-chip, cellular response to heat
- RPL6B (YLR448W), 60S ribosomal protein eL6 RPL6B: chromatin immunoprecipitation-chip, cellular response to heat
- YLR460C, uncharacterized protein: chromatin immunoprecipitation-chip, cellular response to heat
- MIN4 (YML007C-A), Min4p: chromatin immunoprecipitation-chip, cellular response to heat
- SPT5 (YML010W), transcription elongation factor SPT5: chromatin immunoprecipitation-chip, cellular response to heat
- TAF11 (YML015C), TATA-binding protein-associated factor TAF11: chromatin immunoprecipitation-chip, cellular response to heat
- CVM2 (YML020W), Cvm2p: chromatin immunoprecipitation-chip, cellular response to heat
- APT1 (YML022W), adenine phosphoribosyltransferase APT1: chromatin immunoprecipitation-chip, cellular response to heat
- NSE5 (YML023C), Smc5-Smc6 complex subunit NSE5: chromatin immunoprecipitation-chip, cellular response to heat
- RCF1 (YML030W), respiratory supercomplex assembly factor RCF1: chromatin immunoprecipitation-chip, cellular response to heat
- VPS71 (YML041C), Vps71p: chromatin immunoprecipitation-chip, cellular response to heat
- GSF2 (YML048W), Gsf2p: chromatin immunoprecipitation-chip, cellular response to heat
- RSE1 (YML049C), U2 snRNP complex subunit RSE1: chromatin immunoprecipitation-chip, cellular response to heat
- CYB2 (YML054C), L-lactate dehydrogenase (cytochrome): chromatin immunoprecipitation-chip, cellular response to heat
- YML054C-A, uncharacterized protein: chromatin immunoprecipitation-chip, cellular response to heat
- CMP2 (YML057W), calcineurin catalytic subunit A: chromatin immunoprecipitation-chip, cellular response to heat
- RPS1B (YML063W), 40S ribosomal protein eS1 RPS1B: chromatin immunoprecipitation-chip, cellular response to heat
- TEM1 (YML064C), Ras family GTPase TEM1: chromatin immunoprecipitation-chip, cellular response to heat
- ERV41 (YML067C), Erv41p: chromatin immunoprecipitation-chip, cellular response to heat
- POB3 (YML069W), FACT complex subunit POB3: chromatin immunoprecipitation-chip, cellular response to heat
- DAK1 (YML070W), dihydroxyacetone kinase: chromatin immunoprecipitation-chip, cellular response to heat
- FPR3 (YML074C), peptidylprolyl isomerase FPR3: chromatin immunoprecipitation-chip, cellular response to heat
- CFF1 (YML079W), Cff1p: chromatin immunoprecipitation-chip, cellular response to heat
- TUB1 (YML085C), alpha-tubulin TUB1: chromatin immunoprecipitation-chip, cellular response to heat
- TSL1 (YML100W), trehalose 6-phosphate synthase/phosphatase complex subunit: chromatin immunoprecipitation-chip, cellular response to heat
- YML100W-A, uncharacterized protein: chromatin immunoprecipitation-chip, cellular response to heat
- NUP188 (YML103C), Nup188p: chromatin immunoprecipitation-chip, cellular response to heat
- MDM1 (YML104C), Mdm1p: chromatin immunoprecipitation-chip, cellular response to heat
- PML39 (YML107C), Pml39p: chromatin immunoprecipitation-chip, cellular response to heat
- ZDS2 (YML109W), Zds2p: chromatin immunoprecipitation-chip, cellular response to heat
- COQ5 (YML110C), 2-hexaprenyl-6-methoxy-1,4-benzoquinone methyltransferase: chromatin immunoprecipitation-chip, cellular response to heat
- BUL2 (YML111W), ubiquitin-ubiquitin ligase BUL2: chromatin immunoprecipitation-chip, cellular response to heat
- VAN1 (YML115C), Van1p: chromatin immunoprecipitation-chip
- ATR1 (YML116W), borate transporter: chromatin immunoprecipitation-chip, cellular response to heat
- NGL3 (YML118W), 3'-5' poly(A) RNA exonuclease: chromatin immunoprecipitation-chip, cellular response to heat
- ADI1 (YMR009W), acireductone dioxygenase (Ni2+-requiring): chromatin immunoprecipitation-chip, cellular response to heat
- SOK2 (YMR016C), Sok2p: chromatin immunoprecipitation-chip
- SPO20 (YMR017W), Spo20p: chromatin immunoprecipitation-chip
- MAC1 (YMR021C), Mac1p: chromatin immunoprecipitation-chip, cellular response to heat
- UBC7 (YMR022W), E2 ubiquitin-conjugating protein UBC7: chromatin immunoprecipitation-chip, cellular response to heat
- PEX12 (YMR026C), ubiquitin-protein ligase peroxin 12: chromatin immunoprecipitation-chip, cellular response to heat
- YMR027W, putative methyltransferase: chromatin immunoprecipitation-chip, cellular response to heat
- RCH1 (YMR034C), Rch1p: chromatin immunoprecipitation-chip, cellular response to heat
- IMP2 (YMR035W), endopeptidase catalytic subunit: chromatin immunoprecipitation-chip, cellular response to heat
- CSM3 (YMR048W), Csm3p: chromatin immunoprecipitation-chip, cellular response to heat
- AAC1 (YMR056C), ADP/ATP carrier protein AAC1: chromatin immunoprecipitation-chip, cellular response to heat
- FET3 (YMR058W), ferroxidase FET3: chromatin immunoprecipitation-chip, cellular response to heat
- SAM37 (YMR060C), SAM complex subunit SAM37: chromatin immunoprecipitation-chip, cellular response to heat
- TVP18 (YMR071C), Tvp18p: chromatin immunoprecipitation-chip, cellular response to heat
- SDD2 (YMR074C), Sdd2p: chromatin immunoprecipitation-chip, cellular response to heat
- SEC14 (YMR079W), phosphatidylinositol/phosphatidylcholine transfer protein SEC14: chromatin immunoprecipitation-chip, cellular response to heat
- SEG1 (YMR086W), Seg1p: chromatin immunoprecipitation-chip, cellular response to heat
- YTA12 (YMR089C), m-AAA protease subunit YTA12: chromatin immunoprecipitation-chip, cellular response to heat
- YMR090W, uncharacterized protein: chromatin immunoprecipitation-chip, cellular response to heat
- NPL6 (YMR091C), Npl6p: chromatin immunoprecipitation-chip, cellular response to heat
- SNZ1 (YMR096W), pyridoxine biosynthesis protein SNZ1: chromatin immunoprecipitation-chip, cellular response to heat
- LAF1 (YMR102C), Laf1p: chromatin immunoprecipitation-chip
- SPC24 (YMR117C), kinetochore-associated Ndc80 complex subunit SPC24: chromatin immunoprecipitation-chip, cellular response to heat
- ADE17 (YMR120C), bifunctional phosphoribosylaminoimidazolecarboxamide formyltransferase/IMP cyclohydrolase ADE17: chromatin immunoprecipitation-chip, cellular response to heat
- PKR1 (YMR123W), Pkr1p: chromatin immunoprecipitation-chip, cellular response to heat
- JLP2 (YMR132C), Jlp2p: chromatin immunoprecipitation-chip, cellular response to heat
- REC114 (YMR133W), Rec114p: chromatin immunoprecipitation-chip, cellular response to heat
- PSO2 (YMR137C), DNA cross-link repair protein PSO2: chromatin immunoprecipitation-chip, cellular response to heat
- SIP5 (YMR140W), Sip5p: chromatin immunoprecipitation-chip, cellular response to heat
- RPS16A (YMR143W), 40S ribosomal protein uS9 RPS16A: chromatin immunoprecipitation-chip, cellular response to heat
- FDO1 (YMR144W), Fdo1p: chromatin immunoprecipitation-chip, cellular response to heat
- LDO16 (YMR148W), Ldo16p: chromatin immunoprecipitation-chip, cellular response to heat
- IMP1 (YMR150C), endopeptidase catalytic subunit IMP1: chromatin immunoprecipitation-chip, cellular response to heat
- RIM13 (YMR154C), Rim13p: chromatin immunoprecipitation-chip, cellular response to heat
- TPP1 (YMR156C), polynucleotide 3'-phosphatase: chromatin immunoprecipitation-chip, cellular response to heat
- AIM36 (YMR157C), Aim36p: chromatin immunoprecipitation-chip, cellular response to heat
- MRPS8 (YMR158W), mitochondrial 37S ribosomal protein uS8m MRPS8: chromatin immunoprecipitation-chip, cellular response to heat
- CVM1 (YMR160W), Cvm1p: chromatin immunoprecipitation-chip, cellular response to heat
- MSS11 (YMR164C), Mss11p: chromatin immunoprecipitation-chip, cellular response to heat
- PAH1 (YMR165C), phosphatidate phosphatase PAH1: chromatin immunoprecipitation-chip, cellular response to heat
- YMR175W-A, uncharacterized protein: chromatin immunoprecipitation-chip, cellular response to heat
- ECM5 (YMR176W), Ecm5p: chromatin immunoprecipitation-chip, cellular response to heat
- MMT1 (YMR177W), Mmt1p: chromatin immunoprecipitation-chip, cellular response to heat; chromatin immunoprecipitation-chip
- SPT21 (YMR179W), Spt21p: chromatin immunoprecipitation-chip, cellular response to heat
- HSC82 (YMR186W), Hsp90 family chaperone HSC82: chromatin immunoprecipitation-chip, cellular response to heat
- YMR187C, uncharacterized protein: chromatin immunoprecipitation-chip, cellular response to heat
- GCV2 (YMR189W), glycine decarboxylase subunit P: chromatin immunoprecipitation-chip, cellular response to heat
- HFA1 (YMR207C), acetyl-CoA carboxylase HFA1: chromatin immunoprecipitation-chip, cellular response to heat
- ERG12 (YMR208W), mevalonate kinase: chromatin immunoprecipitation-chip, cellular response to heat
- EFR3 (YMR212C), Efr3p: chromatin immunoprecipitation-chip, cellular response to heat
- SCJ1 (YMR214W), Scj1p: chromatin immunoprecipitation-chip, cellular response to heat
- ERG8 (YMR220W), phosphomevalonate kinase: chromatin immunoprecipitation-chip, cellular response to heat
- MRE11 (YMR224C), MRX complex nuclease subunit: chromatin immunoprecipitation-chip, cellular response to heat
- TAF7 (YMR227C), TATA-binding protein-associated factor TAF7: chromatin immunoprecipitation-chip, cellular response to heat
- RPS10B (YMR230W), 40S ribosomal protein eS10 RPS10B: chromatin immunoprecipitation-chip, cellular response to heat
- YMR230W-A, uncharacterized protein: chromatin immunoprecipitation-chip, cellular response to heat
- RNA1 (YMR235C), GTPase-activating protein RNA1: chromatin immunoprecipitation-chip, cellular response to heat
- TAF9 (YMR236W), chromatin modification protein: chromatin immunoprecipitation-chip, cellular response to heat
- YMR242W-A, uncharacterized protein: chromatin immunoprecipitation-chip, cellular response to heat
- COA6 (YMR244C-A), Coa6p: chromatin immunoprecipitation-chip, cellular response to heat
- YMR247W-A, uncharacterized protein: chromatin immunoprecipitation-chip, cellular response to heat
- HOR7 (YMR251W-A), Hor7p: chromatin immunoprecipitation-chip, cellular response to heat
- TPS3 (YMR261C), trehalose 6-phosphate synthase/phosphatase complex subunit: chromatin immunoprecipitation-chip, cellular response to heat
- YMR262W, putative endodeoxyribonuclease: chromatin immunoprecipitation-chip, cellular response to heat
- CUE1 (YMR264W), Cue1p: chromatin immunoprecipitation-chip, cellular response to heat
- BUL1 (YMR275C), ubiquitin-ubiquitin ligase BUL1: chromatin immunoprecipitation-chip, cellular response to heat
- CAT8 (YMR280C), DNA-binding transcription factor CAT8: chromatin immunoprecipitation-chip, cellular response to heat
- RIT1 (YMR283C), tRNA A64-2'-O-ribosylphosphate transferase: chromatin immunoprecipitation-chip, cellular response to heat
- NGL2 (YMR285C), RNA exonuclease: chromatin immunoprecipitation-chip, cellular response to heat
- ABZ2 (YMR289W), aminodeoxychorismate lyase ABZ2: chromatin immunoprecipitation-chip, cellular response to heat
- PRC1 (YMR297W), carboxypeptidase C PRC1: chromatin immunoprecipitation-chip, cellular response to heat
- YME2 (YMR302C), Yme2p: chromatin immunoprecipitation-chip, cellular response to heat
- SCW10 (YMR305C), putative family 17 glucosidase: chromatin immunoprecipitation-chip, cellular response to heat
- FKS3 (YMR306W), putative 1,3-beta-D-glucan synthase: chromatin immunoprecipitation-chip, cellular response to heat
- UPA2 (YMR310C), putative methyltransferase: chromatin immunoprecipitation-chip, cellular response to heat
- PRE5 (YMR314W), proteasome core particle subunit alpha 6: chromatin immunoprecipitation-chip, cellular response to heat
- YMR315W, uncharacterized protein: chromatin immunoprecipitation-chip, cellular response to heat; chromatin immunoprecipitation-chip

Regulator: YAP6
Regulator gene: YDR259C, Yap6p
